Organism: Homo sapiens

Causal relations, from stimulus to outcome:
- glucose (chemical) [extracellular] down-regulates the activity of AMPK (complex) (indirect).
  Evidence (PMID 18477450; Mus musculus, myoblast): Glucose restriction (GR) impaired differentiation of skeletal myoblasts and was associated with activation of the AMP-activated protein kinase (AMPK).
- IDH2 (Isocitrate dehydrogenase [NADP], mitochondrial) up-regulates the quantity of 2-oxoglutarate(2-) (small molecule) by chemical modification.
  Evidence (PMID 29090344; Homo sapiens): Two of the most commonly mutated genes in AML encode for two isoforms of isocitrate dehydrogenase (IDH), IDH1 and IDH2. IDH1 and IDH2 are two isoforms of isocitrate dehydrogenase that perform crucial roles in cellular metabolism. Somatic mutations in either of these two genes impart a neomorphic enzymatic activity upon the encoded enzymes resulting in the ability to convert α-ketoglutarate (αKG) into the oncometabolite R2-hydroxyglutarate (R2-HG), which can competitively inhibit multiple αKG-dependent dioxygenases.
- ASXL2 (Putative Polycomb group protein ASXL2) increases the expression of TET2 by transcriptional regulation (indirect).
  Evidence (PMID 28516957; Homo sapiens): Interestingly, this identified a number of genes known to promote leukemogenesis (either alone or in the context of AML1-ETO leukemia) as differentially expressed by ASXL2 loss. These include downregulation of TET2 as well as NOTCH2 with ASXL2 loss in human AML1-ETO-expressing cells, downregulation of which have been previously shown to functionally promote myeloid leukemogenesis when altered in expression
- 2-oxoglutarate(2-) (small molecule) up-regulates the activity of TET2 by binding.
  Evidence (PMID 25699704; Homo sapiens): A second group of AML patients (15%–33% of all cases) harbor mutations in either the isocitrate dehydrogenase (IDH) 1 or 2 gene (Shih et al., 2012). These enzymes produce α-ketoglutarate (α-KG), which is required for TET activity.
- TET2 (Methylcytosine dioxygenase TET2) up-regulates the activity of WT1 [nuclear factor] by binding.
  Evidence (PMID 25601757; Homo sapiens, KG-1 cell, HL-60 cell): In this study, we demonstrate that WT1 binds directly to TET2 and recruits TET2 to specific genomic sites to regulate the expression of WT1 target genes.
- AMPK (complex: PRKAB2, PRKAG1, PRKAA2, PRKAA1, PRKAG3, PRKAG2, PRKAB1) up-regulates the activity of TET2 by phosphorylation.
  Evidence (PMID 31900833; Homo sapiens, U-937 cell): Inactivation of AMPK suppressed the expression of ten-eleven translocation methylcytosine dioxygenase 2 (TET2) in tumor cells. Compound C-induced AMPK suppression causes downregulation TET2 and FOXP3 expression, leading to death of parental and HQ-selected U937 cells. These results confirm the connection of AMPK with the TET2–FOXP3 axis in modulating the survival of AML cells and suggest that suppression of the AMPK–TET2–FOXP3 axis suppresses the progression of AML and HQ-induced malignant transformation of AML cells.
- AMPK (complex) stabilizes TET2 by phosphorylation at Ser99 (GGIKRTVsEPSLSGLL).
  Evidence (PMID 30022161; Homo sapiens, peripheral blood mononuclear cell): We identify the tumour suppressor TET2 as a substrate of the AMP-activated kinase (AMPK), which phosphorylates TET2 at serine 99, thereby stabilizing the tumour suppressor. Increased glucose levels impede AMPK-mediated phosphorylation at serine 99, which results in the destabilization of TET2 followed by dysregulation of both 5-hydroxymethylcytosine (5hmC) and the tumour suppressive function of TET2 in vitro and in vivo
- AMPK (complex) up-regulates the activity of FOXO (protein family) [nuclear factor] by phosphorylation at Ser399 (DNITLPPsQPSPTGG).
  Evidence (PMID 17711846; Homo sapiens, HEK-293 cell): Phosphorylation by AMPK leads to the activtion of FOXO3 transcriptional activity without affecting FOXO3 subcellular localization.
- AMPK (complex) down-regulates the activity of MTOR (indirect).
  Evidence (PMID 30274374; Homo sapiens): AMPK inhibits the mTOR pathway through phosphorylation and activation of tuberous sclerosis protein 2 (TSC2) and causes direct activation of unc-51-like autophagy activating kinase 1 (ULK1) via phosphorylation of Ser555, thus promoting initiation of autophagy.
- MTOR (Serine/threonine-protein kinase mTOR) up-regulates Proliferation (phenotype) (indirect).
  Evidence (PMID 15829723; Homo sapiens, skeletal muscle): Phosphorylation of mTOR by Akt leads to mTOR activation (40, 52) and the subsequent activation of p70S6K (47). This latter event has great potential importance for the promotion of muscle growth by the IGF-I/Akt/mTOR pathway, because p70S6k is a potent stimulator of protein synthesis that can be activated by increases in muscle contraction
- WT1 (Wilms tumor protein) [nuclear factor] down-regulates Proliferation (phenotype) (indirect).
  Evidence (PMID 25601757; Homo sapiens, HL-60 cell): Cell proliferation was stimulated by the knockdown of either TET2 or WT1 gene in KG-1 cells, but not additively by the co-depletion of both genes. Collectively, these results suggest that TET2 and WT1 function in the same pathway to inhibit leukemia cell proliferation and colony formation.
- FOXO (protein family: FOXO6, FOXO3, FOXO4, FOXO1) [nuclear factor] increases the expression of IDH1 by transcriptional regulation.
  Evidence (PMID 25648147; Homo sapiens): We identify FOXOs as transcriptional activators of IDH1. FOXOs promote IDH1 expression and thereby maintain the cytosolic levels of α-ketoglutarate and NADPH.
- FOXO (protein family) [nuclear factor] up-regulates the quantity of CDKN1B by transcriptional regulation.
  Evidence (PMID 10783894; Mus musculus): AFX transcriptionally activates p27kip1, resulting in increased protein levels.
- IDH1 (Isocitrate dehydrogenase [NADP] cytoplasmic) up-regulates the quantity of 2-oxoglutarate(2-) (small molecule) by chemical modification.
  Evidence (PMID 29090344; Homo sapiens): Two of the most commonly mutated genes in AML encode for two isoforms of isocitrate dehydrogenase (IDH), IDH1 and IDH2. IDH1 and IDH2 are two isoforms of isocitrate dehydrogenase that perform crucial roles in cellular metabolism. Somatic mutations in either of these two genes impart a neomorphic enzymatic activity upon the encoded enzymes resulting in the ability to convert α-ketoglutarate (αKG) into the oncometabolite R2-hydroxyglutarate (R2-HG), which can competitively inhibit multiple αKG-dependent dioxygenases.
- CDKN1B (Cyclin-dependent kinase inhibitor 1B) down-regulates CDK1 by binding.
  Evidence (PMID 15340381; Homo sapiens): P21 and p27 are key inhibitors of both cdk1 and cdk2.
- CDK1 (Cyclin-dependent kinase 1) up-regulates KAT5 by phosphorylation at Ser90 (LPGSRPGsPEREVPA), Ser86 (TKNGLPGsRPGSPER).
  Evidence (PMID 16103124; Homo sapiens): Moreover, app stabilized tip60 through cdk-dependent phosphorylation
- KAT5 (Histone acetyltransferase KAT5) down-regulates SRSF2 by acetylation at Lys52 (IPRDRYTkESRGFAF).
  Evidence (PMID 21157427; Homo sapiens): In this study, we provide the first evidence that the acetyltransferase tip60 acetylates srsf2 on its lysine 52 residue inside the rna recognition motif, and promotes its proteasomal degradation.
- SRSF2 (Serine/arginine-rich splicing factor 2) increases the expression of MDM2 by transcriptional regulation.
  Evidence (PMID 27524244; Homo sapiens): Using MDM2 P1 and P2 promoter-reporter systems, we screened clones regulating MDM2 transcriptions in a p53-independent manner by overexpression. Nine clones from the screening library showed enhanced MDM2 promoter activity and MDM2 expression in p53-deficient HCT116 cells. Among them, six clones, including NTRK2, GNA15, SFRS2, EIF5A, ELAVL1, and YWHAB mediated MAPK signaling for expressing MDM2.
- MDM2 (E3 ubiquitin-protein ligase Mdm2) destabilizes TP53 [nuclear factor] by ubiquitination.
  Evidence (PMID 23150757; Homo sapiens): Dual Roles of MDM2 in the Regulation of p53: Ubiquitination Dependent and Ubiquitination Independent Mechanisms of MDM2 Repression of p53 Activity
- TP53 (Cellular tumor antigen p53) [nuclear factor] down-regulates Proliferation (phenotype) (indirect).
  Evidence (PMID 7667317; Homo sapiens, fibroblast): P53 controls both the G2/M and the G1 cell cycle checkpoints and mediates reversible growth arrest in human fibroblasts

Genes: ASXL2, CDK1, CDKN1B, FOXO1, FOXO3, FOXO4, FOXO6, IDH1, IDH2, KAT5, MDM2, MTOR, PRKAA1, PRKAA2, PRKAB1, PRKAB2, PRKAG1, PRKAG2, PRKAG3, SRSF2, TET2, TP53, WT1

Pathway: IDH-TET in AML
SIGNOR pathway: SIGNOR-AML-IDH_TET

Isocitrate dehydrogenases (IDH) convert isocitrate to alpha-ketoglutarate(α-KG), which is required for activity of the Methylcytosine Dioxygenase (TET, Ten-Eleven-translocation) enzyme. A group of Acute Myeloid Leukemia (AML) patients (>15%), with normal cytogenetics, harbor missense mutations in either of the two isocitrate dehydrogenase genes, IDH1 or IDH2. The mutated enzymes acquire a neomorphic activity and produce the onco-metabolite 2-hydroxyglutarate (2HG). As a consequence, the TET2 DNA dioxygenase is catalitically inactivated and cannot modulate DNA de-methylation and expression of a number of genes. Loss of function mutations in TET2 are frequently detected in hematopoietic malignancies, in particular AML (~15 – 20%). Some AML-associated TET2 mutations disrupt its binding to the Wilms Tumor transcription factor (WT1). WT1 binds directly to TET2 and recruits TET2 to specific genomic sites to regulate the expression of its target genes.Mutations in IDH, TET and WT1 are mutually exclusive since they function along the same pathway. WT1 is overexpressed in a number of of AML patients and its increased levels are associated with resistance to therapy, a higher incidence of relapse, and poor overall survival. Increased glucose levels impede AMPK-mediated phosphorylation of TET2 at serine 99, thus destabilizating TET2. This links diabetes to cancer, metformin and antidiabetic drugs to cancer prevention.PMID: 27252512, 21723201, 19657110, 30022161